L-methionine De Novo Biosynthesis (MetaCyc pathway class)

ModelSEED biochemistry holds 24 reactions in this class.

Broader classes: L-methionine Biosynthesis; Proteinogenic Amino Acid Biosynthesis; Amino Acid Biosynthesis

Pathways whose reactions all fall in this class (13):
- assimilatory sulfate reduction I (5 reactions)
- L-aspartate biosynthesis (1 reactions)
- L-aspartate degradation I (1 reactions)
- L-homocysteine biosynthesis (2 reactions)
- L-homoserine biosynthesis (5 reactions)
- L-methionine biosynthesis I (8 reactions)
- L-methionine biosynthesis II (plants) (6 reactions)
- L-methionine biosynthesis III (5 reactions)
- L-methionine biosynthesis IV (archaea) (5 reactions)
- sulfate activation for sulfonation (3 reactions)
- superpathway of L-homoserine and L-methionine biosynthesis (13 reactions)
- superpathway of L-methionine biosynthesis (by sulfhydrylation) (16 reactions)
- superpathway of L-methionine biosynthesis (transsulfuration) (14 reactions)